progesterone + 2 reduced [adrenodoxin] + O2 + 2 H(+) = 11beta-hydroxyprogesterone + 2 oxidized [adrenodoxin] + H2O
Rhea reaction RHEA:84067

Left side:
- progesterone: CHEBI:17026; formula C21H30O2, charge 0; SMILES CC(=O)[C@H]1CC[C@H]2[C@@H]3CCC4=CC(=O)CC[C@]4(C)[C@H]3CC[C@]12C
- O2 [dioxygen]: CHEBI:15379; formula O2, charge 0; SMILES O=O
- 2 x reduced [adrenodoxin]: GENERIC:9998; reactive part [2Fe-2S](1+) (CHEBI:33738)
- 2 x H(+) [hydron]: CHEBI:15378; formula H, charge 1; SMILES [H+]
Right side:
- 11beta-hydroxyprogesterone [11β-hydroxyprogesterone]: CHEBI:28247; formula C21H30O3, charge 0; SMILES CC(=O)[C@H]1CC[C@H]2[C@@H]3CCC4=CC(=O)CC[C@]4(C)[C@H]3[C@@H](O)C[C@]12C
- H2O [water]: CHEBI:15377; formula H2O, charge 0; SMILES O
- 2 x oxidized [adrenodoxin]: GENERIC:9999; reactive part [2Fe-2S](2+) (CHEBI:33737)
Reaction SMILES (left to right): [H][C@@]12CCC3=CC(=O)CC[C@]3(C)[C@@]1([H])CC[C@]1(C)[C@@H](C(C)=O)CC[C@@]21[H].S1[Fe]S[Fe+]1.S1[Fe]S[Fe+]1.O=O.[H+].[H+]>>[H][C@@]12CCC3=CC(=O)CC[C@]3(C)[C@@]1([H])[C@@H](O)C[C@]1(C)[C@@H](C(C)=O)CC[C@@]21[H].S1[Fe+]S[Fe+]1.S1[Fe+]S[Fe+]1.[H]O[H]
Status: approved, chemically balanced.
Gene Ontology function: GO:0004507 steroid 11-beta-monooxygenase activity
Specific form of: a steroid + 2 reduced [adrenodoxin] + O2 + 2 H(+) = an 11beta-hydroxysteroid + 2 oxidized [adrenodoxin] + H2O (RHEA:15629)

Enzymes curated in Swiss-Prot (4 proteins, 4 organisms):
- Homo sapiens (Human): CYP11B2, Cytochrome P450 11B2, mitochondrial (P19099; physiological direction left-to-right; experimental; PMID:33189850)
- Mesocricetus auratus (Golden hamster): CYP11B2, Cytochrome P450 11B2, mitochondrial (Q64658; physiological direction left-to-right; by similarity)
- Mus musculus (Mouse): Cyp11b2, Cytochrome P450 11B2, mitochondrial (P15539; physiological direction left-to-right; by similarity)
- Rattus norvegicus (Rat): Cyp11b2, Cytochrome P450 11B2, mitochondrial (P30099; physiological direction left-to-right; by similarity)

Literature: PMID:29277707, PMID:33189850
